Reaction: 4alpha-methylzymosterol (MNXM1104216) + 3 O2 (MNXM735438) + 3 NADPH (MNXM738702) = 3 NADP(+) (MNXM5) + Zymosterol intermediate 1 (MNXM91328) + 4 H2O (WATER)
Not balanced or not checked.

The same reaction in each source database:
- ModelSEED: 3 NADPH + 3 O2 + 2 H+ + 4-methylzymosterol = 4 H2O + 3 NADP + zymosterol intermediate 1

Names: C-4 sterol methyl oxidase (4-methylzymosterol); C4STMO2

Source identifiers: ModelSEED rxn09621
MetaNetX MNXR153130
